GOLGA8K (Homo sapiens): relations recorded in Comparative Toxicogenomics Database

GOLGA8K is affected by Arsenic [PMID 32525701].